fzd7a (ZFIN:ZDB-GENE-990415-223)
Organism: Danio rerio
Type: Gene Ontology causal activity model

Annotated activities:
- fzd7a acts causally upstream of or within epiboly [PMID 23349976]
- fzd7a acts causally upstream of or within convergent extension involved in gastrulation [PMID 23349976]
- fzd7a acts causally upstream of or within chondrocyte proliferation [PMID 23806211]
- fzd7a acts causally upstream of or within cell migration involved in gastrulation [PMID 16033799]
Other statements:
- fzd7a (located in plasma membrane) [PMID 17130287]